Disease: South American hemorrhagic fever
KEGG disease H00385
Category: Viral infectious disease

Arenaviruses in the genus Mammarenavirus, the family Arenaviridae of -ssRNA viruses have a natural reservoir in rodents and occasionally infect humans causing viral hemorrhagic fevers. Phylogenetically, arenaviruses can be divided into Old World and New World groups, reflecting the restricted geographical distribution of natural reservoir species. This disease category is created in corcondance with the Japanese Infectious Diseases Control Law.

[Pathogens]
  Junin mammarenavirus (Argentine hemorrhagic fever)
  Machupo mammarenavirus (Bolivian hemorrhagic fever)
  Guanarito mammarenavirus (Venezuelan hemorrhagic fever)
  Sabia mammarenavirus (Brazilian hemorrhagic fever)

[Parent group]
  Arenaviral hemorrhagic fever

[Subgroups]
  Argentine hemorrhagic fever
  Bolivian hemorrhagic fever
  Venezuelan hemorrhagic fever
  Brazilian hemorrhagic fever

[Classification]
  Human diseases in ICD-11 classification > 01 Certain infectious or parasitic diseases > Certain zoonotic viral diseases > 1D61  Arenavirus disease
  Genome-based classification of infectious diseases > Viral infections > Infections caused by -ssRNA viruses
  Infectious diseases by law in Japan [br08406.html]
  Specified pathogens by law in Japan [br08416.html]

[Cross-references]
  ICD-11: 1D61

[References]
  Gowen BB and Holbrook MR. Animal models of highly pathogenic RNA viral infections: hemorrhagic fever viruses. Antiviral Res 78:79-90 (2008) doi:10.1016/j.antiviral.2007.10.002
  Marty AM et al. Viral hemorrhagic fevers. Clin Lab Med 26:345-86, viii (2006) doi:10.1016/j.cll.2006.05.001
  Bray M. Pathogenesis of viral hemorrhagic fever. Curr Opin Immunol 17:399-403 (2005) doi:10.1016/j.coi.2005.05.001
